MNXR151043: (25R)-26-oxocholest-4-en-3-one,reduced-[2Fe-2S]-ferredoxin:oxygen oxidoreductase [(25R)-3-oxocholest-4-en-26-oate forming]

Reaction: (25R)-3-oxocholest-4-en-26-oate + 2 Oxidized [2Fe-2S] ferredoxin + H2O = 2 Reduced [2Fe-2S] ferredoxin + (25R)-3-oxocholest-4-en-26-al + O2
Not balanced or not checked.
Compounds:
- (25R)-3-oxocholest-4-en-26-oate (MNXM100988; chebi:71570), C27H41O3, charge -1, SMILES C[C@H](CCC[C@@H](C)[C@H]1CC[C@H]2[C@@H]3CCC4=CC(=O)CC[C@]4(C)[C@H]3CC[C@]12C)C(=O)[O-]
- Oxidized [2Fe-2S] ferredoxin (MNXM1096342; keggC:C22151)
- H2O (WATER; mnx:WATER), H2O, charge 0, SMILES [H]O[H]
- Reduced [2Fe-2S] ferredoxin (MNXM1096341; keggC:C22150)
- (25R)-3-oxocholest-4-en-26-al (MNXM145953; chebi:83862), C27H42O2, charge 0, SMILES C[C@H](CCC[C@@H](C)C=O)[C@H]1CC[C@H]2[C@@H]3CCC4=CC(=O)CC[C@]4(C)[C@H]3CC[C@]12C
- O2 (MNXM735438; chebi:15379), O2, charge 0, SMILES O=O
EC numbers: 1.14.15.28 (cholest-4-en-3-one 26-monooxygenase [(25R)-3-oxocholest-4-en-26-oate forming])

The same reaction in each source database:
- KEGG R11360 ((25R)-26-oxocholest-4-en-3-one,reduced-[2Fe-2S]-ferredoxin:oxygen oxidoreductase [(25R)-3-oxocholest-4-en-26-oate forming]): (25R)-26-Oxocholest-4-en-3-one + 2 Reduced [2Fe-2S] ferredoxin + Oxygen <=> (25R)-3-Oxocholest-4-en-26-oate + 2 Oxidized [2Fe-2S] ferredoxin + H2O
